A compound

Properties:
Formula: C10H14O
Exact mass: 150.1045
Mol weight: 150.22

Reactions:
(R)-Ipsdienol + NAD+ <=> this compound + NADH + H+ (R10918, EC 1.1.1.386)
(R)-Ipsdienol + NADP+ <=> this compound + NADPH + H+ (R10919, EC 1.1.1.386)

Pathways:
Monoterpenoid biosynthesis (map00902)
Biosynthesis of secondary metabolites (map01110)

Classification:
Lipids > PR  Prenol lipids > PR01 Isoprenoids > PR0102 C10 isoprenoids (monoterpenes) > PR010201 Acyclic monoterpenoids

The compound described above: Ipsdienone
KEGG compound C20944
Also called: 2-Methyl-6-methyleneocta-2,7-dien-4-one

Cross-references:
PubChem: 254741406
